rac2 (ZFIN:ZDB-GENE-040625-27)
Organism: Danio rerio
Type: Gene Ontology causal activity model

Annotated activities:
- rac2 acts causally upstream of or within regulation of neutrophil chemotaxis [PMID 28954734]
- rac2 acts causally upstream of or within response to wounding [PMID 22014524]
- rac2 acts causally upstream of or within defense response to fungus [PMID 27837107]
- rac2 acts causally upstream of or within regulation of establishment or maintenance of cell polarity [PMID 22014524]
- rac2 acts causally upstream of or within neutrophil homeostasis [PMID 22014524]
- rac2 acts causally upstream of or within neutrophil mediated immunity [PMID 22014524]
- rac2 acts causally upstream of or within neutrophil migration [PMID 27837107]
- rac2 acts causally upstream of or within macrophage chemotaxis [PMID 27837107]
- rac2 acts causally upstream of or within defense response to bacterium [PMID 27837107]
- rac2 acts causally upstream of or within positive regulation of neutrophil extravasation [PMID 22014524]
- rac2 acts causally upstream of or within macrophage migration [PMID 27837107]
- rac2 acts causally upstream of or within regulation of leukocyte migration [PMID 22014524]
- rac2 acts causally upstream of or within neutrophil chemotaxis [PMID 27837107]
Other statements:
- rac2 (located in cytoplasm) [PMID 22992407]